A KEGG ortholog group

Pathways:
* NOD-like receptor signaling pathway (map04621)

This ortholog is thyroid receptor-interacting protein 6.
KEGG ortholog K12792
Symbol: TRIP6

Genes in model organisms:
* Homo sapiens (human): TRIP6
* Mus musculus (house mouse): Trip6
* Rattus norvegicus (rat): Trip6
* Danio rerio (zebrafish): trip6

References:
* Li L et al. TRIP6 is a RIP2-associated common signaling component of multiple NF-kappaB activation pathways. J Cell Sci 118:555-63 (2005) doi:10.1242/jcs.01641
* Lee JW et al. Two classes of proteins dependent on either the presence or absence of thyroid hormone for interaction with the thyroid hormone receptor. Mol Endocrinol 9:243-54 (1995) PMID:7776974
